Key metabolic gene sets are differentially regulated in subcutaneous adipose tissue after 36 h fasting vs control study (horizontally) and in LBW vs NBW men (vertically)
Fasting unmasks differential fat and muscle transcriptional regulation of metabolic gene sets in low versus normal birth weight men. Linn Gillberg, et al. EBioMedicine. 2019 Sep;47:341-351. PMC6796584, F2

Key metabolic gene sets are differentially regulated in subcutaneous adipose tissue after 36 h fasting vs control study (horizontally) and in LBW vs NBW men (vertically). KEGG Metabolism pathways are coloured by subgroup: Energy (dark blue), Carbohydrate (light blue), Lipid (red), Amino acid (purple), Other amino acids (purple), Nucleotide, Glycan biosynthesis and Terpenoids and polyketides (grey). Also coloured: Immune system (Organismal system; orange). Human diseases pathways are not included in the figure. #Pathway lower in LBW vs NBW after control study and higher in LBW vs NBW after fasting. xPathway regulated in the opposite direction in response to fasting in LBW and NBW men. SAT, subcutaneous adipose tissue; LBW, low birth weight; NBW, normal birth weight.
